Pathophysiology of superantigen-mediated TSS and mechanisms of IVIG modulation
Intravenous Immunoglobulin for Refractory Streptococcal Toxic Shock Syndrome With Purpura Fulminans: A Case Report and Literature Review. Alexander Muacevic, et al. Cureus. 2026 Feb 28;18(2). PMC13036273, F1

Streptococcus pyogenes and Staphylococcus aureus produce superantigenic exotoxins that bypass conventional antigen processing by directly cross-linking MHC class II molecules on APCs with the variable β (Vβ) region of the TCR. This interaction results in widespread, non-specific T-cell activation and a subsequent cytokine surge characterized by elevated levels of TNF-α, IL-1β, IL-6, and IFN-γ. The downstream clinical consequences include distributive shock, endothelial injury with capillary leak, multiorgan dysfunction, coagulopathy with ischemic complications, refractory shock, and acute kidney injury. IVIG is depicted at multiple points in the pathway, highlighting its proposed mechanisms of action, including neutralization of circulating superantigens, inhibition of T-cell activation, and attenuation of proinflammatory cytokine release.TSS, toxic shock syndrome; APC, antigen-presenting cell; IVIG, intravenous immunoglobulin; IL, interleukin; TCR, T-cell receptor; TNF-α, tumor necrosis factor-α; IFN-γ, interferon-γ; MHC, major histocompatibility complexImage Credit: Authors; created using BioRender.com (licensed for publication)
